Automatic matches of the figure's words to Homo sapiens gene names (unchecked): TBC1D14, NRBP2, TNF

Caption: Autophagy activation and its regulatory pathways in brucella melitensis. 1)The lipopolysaccharide (LPS) of Brucella melitensis (B. melitensis) affects the induced cellular autophagy response by regulating miR-146b-5p and its target Tbc1d14, as well as autophagy-related genes Iigp1, Nrbp2, Trp53inp1, and Irgm1. 2)B. melitensis Omp31 can induce the occurrence of cellular autophagy by promoting the expression of LC3B-II and Beclin-1 proteins and inhibiting the level of p62 protein. The autophagy induced by it inhibits the expression of TNF-α by negatively regulating the NF-κB p65 signaling pathway. 3)The Type IV secretory system (T4SS) encoded by the VirB promoter serves as an important virulence factor of Brucella. Its effector factors VceA and VceC play a promoting and an inhibitory role, respectively, in cellular autophagy
Paper: Autophagy in emerging and highly concerned severe zoonotic infectious diseases. Yubo Qi, et al. Front Immunol. 2026 Jan 27;17(NA). PMC12886447, F6
Pathway figure: Autophagy activation and its regulatory pathways in brucella melitensis
